A KEGG ortholog group

[Reactions catalysed]
- (S)-Lactate + 2 Ferricytochrome c <=> Pyruvate + 2 Ferrocytochrome c + 2 H+ (R00196)

[Pathways]
- Pyruvate metabolism (map00620)
- Metabolic pathways (map01100)

[Functional classification]
- Enzymes > 1. Oxidoreductases > 1.1  Acting on the CH-OH group of donors > 1.1.2  With a cytochrome as acceptor > 1.1.2.3  this ortholog

This ortholog is L-lactate dehydrogenase (cytochrome).
KEGG ortholog K00101
Symbol: CYB2, FCB2
EC: 1.1.2.3

[Genes in model organisms]
- Saccharomyces cerevisiae (budding yeast): CYB2
- Escherichia coli K-12 MG1655: lldD
- Mycobacterium tuberculosis H37Rv: lldD2
- Pseudomonas aeruginosa PAO1: lldA, lldD

[Cross-references]
- COG: COG1304
- GO: 0004460

[References]
- Guiard B. Structure, expression and regulation of a nuclear gene encoding a mitochondrial protein: the yeast L(+)-lactate cytochrome c oxidoreductase (cytochrome b2). EMBO J 4:3265-72 (1985) PMID:3004948
